Text mining of the figure suggests these Homo sapiens genes: APC, CTNNB1, CD44, MYC

Caption: Wnt/β-catenin pathway regulates stem cell pluripotency and cell fate decisions during development. The Wnt pathway is activated when Wnt ligand binds to a Frizzled receptor, which then is brought into complex with the co-receptor LRP5/6. The activation of the Wnt pathway leads to stabilization of β-catenin through inactivation of the destruction complex (containing Axin, CK1, Gsk3β, and Apc). β-catenin can then translocate to the nucleus and interact with LEF/TCF to regulate Wnt target genes. The stimulation of the insulin receptor isoform A (IR-A) in IGF-1R null (R-/IR-A) fibroblasts by insulin was shown to increase levels of β-catenin through a mechanism that is currently unknown.
Paper: Crosstalk of the Insulin-Like Growth Factor Receptor with the Wnt Signaling Pathway in Breast Cancer. Lauren M. Rota, et al. Front Endocrinol (Lausanne). 2015;6:92. PMC4460810, F1
Pathway figure: Wnt/Beta-catenin pathway regulates stem cell pluripotency and cell fate decisions during development
